Complex: RXRalpha-RARalpha retinoic acid receptor complex
Organism: Homo sapiens
Complex Portal accession: CPX-508
Also called: RXR-RAR complex; NR1B1-NR2B1 complex
Assembly: Heterodimer

Member of the nuclear receptor family of ligand-regulated transcription factor complexes controlling the expression of numerous genes with a role in cellular differentiation, proliferation and apoptosis. The 9-cis retinoic acid receptor (retinoid X receptor, RXR) is an important member of the nuclear receptor family because it forms heterodimers with many other receptors, including the all-trans retinoic acid receptor (RAR). RAR and RXR transduce the retinoid signal into a variety of genetic responses, and their functions underlie the essential role played by retinoids in the development and homeostasis of vertebrates. In the absence of RAR agonist, the RXR-RAR heterodimer recruits the corepressor proteins NCoR or SMRT and associated factors such as histone deacetylases or DNA-methyl transferases that may lead to an inactive condensed chromatin structure, preventing transcription. RXRA-RARA is a non-permissive receptor that cannot be activated by an RXR agonist but only by an agonist of the dominant partner receptor, RARA. Upon RAR agonist binding, corepressors are released, and coactivator complexes such as histone acetyltransferases or histone arginine methyltransferases are recruited to activate transcription. The RXR-RAR heterodimer binds more efficiently to retinoic acid response elements (RAREs), composed typically of two direct repeats of a core hexameric motif, PuG [G/T] TCA, than do either of the homodimeric forms of RXR or RAR.

Properties: All RXR heterodimers cooperatively bind response elements composed of two hexameric half-sites arranged in a direct repeat configuration with characteristic inter-half-site spacings of 1-5 base-pairs (known as DR1-DR5, respectively), giving the complex specificity for a 12-mer motif. DR motifs are asymmetric and can be read in one direction only. RXR-RAR complexes preferentially bind DR2 and DR5 but also associates with DR1 under specific conditions. RXR and partner NR first dimerize, then bind to the DNA which involves polar functional groups in the minor grooves of DNA, as well as a well-ordered hydration spine associating with the DNA structure. A minor groove compression at the protein-protein junction is also electrostatically favorable.

Gene Ontology: transcription regulator complex (GO:0005667); RNA polymerase II transcription factor complex (GO:0090575); DNA-binding transcription factor activity, RNA polymerase II-specific (GO:0000981); mRNA transcription from RNA polymerase II promoter (GO:0042789); retinoic acid-responsive element binding (GO:0044323); retinoic acid binding (GO:0001972)

Components:
1. RARA (Retinoic acid receptor alpha, UniProt P10276), 1 copy
2. RXRA (Retinoic acid receptor RXR-alpha, UniProt P19793), 1 copy

Ligands: 9-cis-retinoic acid (CHEBI:50648); all-trans-retinoic acid (CHEBI:15367)
Reactome: R-HSA-5334844
PDB structures: 1dsz
ChEMBL targets: CHEMBL3430883
Evidence: physical interaction evidence used in manual assertion (ECO:0000353); intact:EBI-6592560
References: PMID 10698945